Automatic matches of the figure's words to Homo sapiens gene names (unchecked): SERPINA1, PLCE1, PLCD3, PLCB1, DGAT1, PLCB2, PLCB3, PLCB4, PPAT, PLCD1, PLCG1, REG3A, ACSL1, PCSK7, LPCAT2, PLCG2, PLCD4, PLCZ1

Caption: Illustration of DEGs encoding the key enzymes of the ricinoleic acid biosynthetic pathway
Paper: A survey of transcriptome complexity using PacBio single-molecule real-time analysis combined with Illumina RNA sequencing for a better understanding of ricinoleic acid biosynthesis in Ricinus communis. Lijun Wang, et al. BMC Genomics. 2019;20:456. PMC6555039, Fig. 7
Pathway figure: Illustration of DEGs encoding the key enzymes of the ricinoleic acid biosynthetic pathway
